Organism: Homo sapiens
Type: enzyme
EC: 3.1.3.16, 3.1.3.48

Reactions
Protein tyrosine phosphate + Water = protein tyrosine + Phosphate (experimental data)
A phosphoprotein + Water = a protein + Phosphate (experimental data)

Associated metabolites
Calcium; Phosphate; Water

Gene Ontology
Biological process: peptidyl-tyrosine dephosphorylation
Cellular component: plasma membrane; cytoplasm
Molecular function: protein tyrosine/serine/threonine phosphatase activity; protein tyrosine phosphatase activity

References
PMID 14702039, PMID 11780052

Protein: Dual specificity protein phosphatase 15 (gene DUSP15, UniProt Q9H1R2, HMDBP09424, locus 20q11.21); also called SubName: cDNA FLJ34641 fis, clone KIDNE2016570, highly similar to Homo sapiens dual specificity phosphatase 15 (DUSP15), transcript variant 2, mRNA, VH1-related member Y, Vaccinia virus VH1-related dual-specific protein phosphatase Y